Text mining of the figure suggests these Homo sapiens genes: STAT2, FBXW7, GSK3A, GSK3B
Text mining of the figure suggests these Mus musculus genes: Stat2, Fbxw7, Gsk3a, Gsk3b

Caption: In normal cells, STAT2 protein levels are maintained at low levels. When cells are stimulated by UV, especially UVB, GSK3α/β phosphorylates STAT2 at the DBD, which recruits the SCFFBXW7 complex to form the SCFFBXW7–STAT2 complex. FBXW7 catalyzes K48 STAT2 polyubiquitination, resulting in a reduction in STAT2 protein levels via the proteasomal degradation pathway. Thus, cell proliferation at the acute stage is initially suppressed after UVB irradiation. However, in cancer cells with FBXW7 mutation(s), higher STAT2 protein levels are sustained compared to that of normal cells, resulting in the induction of cell proliferation.
Paper: Stat2 stability regulation: an intersection between immunity and carcinogenesis. Cheol-Jung Lee, et al. Exp Mol Med. 2020 Sep;52(9):1526-1536. PMC8080578, F4
Pathway figure: New paradigm for the regulation of STAT2 protein in melanoma formation
